Pathway: dimethylallyl diphosphate biosynthesis
Organism: Francisella philomiragia subsp. philomiragia (strain ATCC 25017 / CCUG 19701 / FSC 153 / O#319-036)

Class: Isoprenoid biosynthesis

Sub-pathway: dimethylallyl diphosphate from (2E)-4-hydroxy-3-methylbutenyl diphosphate
Step 1 of 1: 4-hydroxy-3-methylbut-2-enyl diphosphate reductase, gene ispH (Fphi_0475), UniProt B0U064, EC 1.17.7.4
  isopentenyl diphosphate + 2 oxidized [2Fe-2S]-[ferredoxin] + H2O = (2E)-4-hydroxy-3-methylbut-2-enyl diphosphate + 2 reduced [2Fe-2S]-[ferredoxin] + 2 H(+) [RHEA:24488]
  dimethylallyl diphosphate + 2 oxidized [2Fe-2S]-[ferredoxin] + H2O = (2E)-4-hydroxy-3-methylbut-2-enyl diphosphate + 2 reduced [2Fe-2S]-[ferredoxin] + 2 H(+) [RHEA:24825]
  Cofactors: [4Fe-4S] cluster
  Function: Catalyzes the conversion of 1-hydroxy-2-methyl-2-(E)-butenyl 4-diphosphate (HMBPP) into a mixture of isopentenyl diphosphate (IPP) and dimethylallyl diphosphate (DMAPP). Acts in the terminal step of the DOXP/MEP pathway for isoprenoid precursor biosynthesis.
  Evidence for the pathway: by sequence model
